Wnt10a (MGI:MGI:108071)
GO-CAM causal activity model. Organism: Mus musculus.

Annotated activities:
- Wnt10a acts causally upstream of or within signal transduction [author statement supported by traceable reference: PMID 9889131]
- Wnt10a acts causally upstream of or within positive regulation of gene expression (input Dspp) [direct assay: PMID 17286598]
- Wnt10a acts causally upstream of or within animal organ morphogenesis [author statement supported by traceable reference: PMID 9889131]
- Wnt10a acts causally upstream of or within regulation of odontogenesis of dentin-containing tooth [direct assay: PMID 17286598]
- Wnt10a acts causally upstream of or within cell-cell signaling [author statement supported by traceable reference: PMID 9889131]
- Wnt10a acts causally upstream of or within neural crest cell differentiation [direct assay: PMID 17286598]
- Wnt10a has signaling receptor binding [author statement supported by traceable reference: PMID 9889131]